Reaction: (S)-3-methyl-2-oxopentanoate + NH4(+) = L-isoleucine + H2O
Not balanced or not checked.
Compounds:
- (S)-3-methyl-2-oxopentanoate (MNXM1363845; chebi:35146), C6H9O3, charge -1, SMILES CC[C@H](C)C(=O)C(=O)[O-]
- NH4(+) (MNXM729302; chebi:28938), H4N, charge 1, SMILES [H][N+]([H])([H])[H]
- L-isoleucine (MNXM728337; chebi:58045), C6H13NO2, charge 0, SMILES CC[C@H](C)[C@H]([NH3+])C(=O)[O-]
- H2O (WATER; mnx:WATER), H2O, charge 0, SMILES [H]O[H]

The same reaction in each source database:
- ModelSEED: H2O + L-Isoleucine = NH3 + 2 H+ + 3MOP

Names: ILEDEAMINE-RXN.c
EC numbers: 3.5.1.-
Source identifiers: ModelSEED rxn19922
MetaNetX MNXR175517
